phospholipase A1
KEGG ortholog K16818
Symbol: DAD1
EC: 3.1.1.32

Reactions catalysed:
Phosphatidylcholine + H2O <=> 2-Acyl-sn-glycero-3-phosphocholine + Fatty acid (R01316)
Phosphatidylethanolamine + H2O <=> 2-Acyl-sn-glycero-3-phosphoethanolamine + Fatty acid (R02054)
Phosphatidylserine + H2O <=> 2-Acyl-sn-glycero-3-phosphoserine + Fatty acid (R04034)
Phosphatidylcholine + H2O <=> 2-Acyl-sn-glycero-3-phosphocholine + (9Z,12Z,15Z)-Octadecatrienoic acid (R07860)

Pathways:
Glycerophospholipid metabolism (map00564)
alpha-Linolenic acid metabolism (map00592)
Metabolic pathways (map01100)
Biosynthesis of secondary metabolites (map01110)

Functional classification:
Enzymes > 3. Hydrolases > 3.1  Acting on ester bonds > 3.1.1  Carboxylic-ester hydrolases > 3.1.1.32  phospholipase A1

Genes in model organisms:
Arabidopsis thaliana (thale cress): DAD1
Oryza sativa japonica (Japanese rice): 107277936

Cross-references:
GO: 0008970

References:
Ishiguro S et al. The DEFECTIVE IN ANTHER DEHISCIENCE gene encodes a novel phospholipase A1 catalyzing the initial step of jasmonic acid biosynthesis, which synchronizes pollen maturation, anther dehiscence, and flower opening in Arabidopsis. Plant Cell 13:2191-209 (2001) doi:10.1105/tpc.010192
